YMR046C (SGD:S000004649)
Organism: Saccharomyces cerevisiae S288C
Type: Gene Ontology causal activity model

Annotated activities:
- YMR046C has RNA binding [sequence similarity: PMID 9582191]
- YMR046C acts in retrotransposition [sequence similarity: PMID 9582191]
Other statements:
- YMR046C (located in retrotransposon nucleocapsid) [sequence similarity: PMID 9582191]